MNXR182305: RXN-8848.c.metaexp.NAD_NADH

Reaction: NADH (MNXM10) + 2-hydroxylaminobenzoic acid (MNXM3814) = anthranilate (MNXM188) + NAD(+) (MNXM8) + H2O (WATER)
Mass and charge balanced.
Compounds:
- NADH (MNXM10; chebi:57945), C21H27N7O14P2, charge -2, SMILES NC(=O)C1=CN([C@@H]2O[C@H](COP(=O)([O-])OP(=O)([O-])OC[C@H]3O[C@@H](N4C=NC5=C4N=CN=C5N)[C@H](O)[C@@H]3O)[C@@H](O)[C@H]2O)C=CC1
- 2-hydroxylaminobenzoic acid (MNXM3814; chebi:25618), C7H7NO3, charge 0, SMILES O=C(O)C1=C(NO)C=CC=C1
- anthranilate (MNXM188; chebi:16567), C7H6NO2, charge -1, SMILES NC1=C(C(=O)[O-])C=CC=C1
- NAD(+) (MNXM8; chebi:57540), C21H26N7O14P2, charge -1, SMILES NC(=O)C1=CC=C[N+]([C@@H]2O[C@H](COP(=O)([O-])OP(=O)([O-])OC[C@H]3O[C@@H](N4C=NC5=C4N=CN=C5N)[C@H](O)[C@@H]3O)[C@@H](O)[C@H]2O)=C1
- H2O (WATER; mnx:WATER), H2O, charge 0, SMILES [H]O[H]

The same reaction in each source database:
- ModelSEED rxn37374 (RXN-8848.c.metaexp.NAD_NADH): NADH + H+ + o-Hydroxylaminobenzoate = H2O + NAD + Anthranilate
